MNXR188487: NAD synthase (nh3)

Reaction: deamido-NAD(+) + ATP + NH4(+) = diphosphate + H(+) + AMP + NAD(+)
Mass and charge balanced.
EC numbers: 6.3.1.5 (NAD(+) synthase); 6.3.5.1 (NAD(+) synthase (glutamine-hydrolyzing))

The same reaction in each source database:
- BiGG NADS1 (NAD synthase (nh3)): AMP C10H12N5O7P + H+ + Nicotinamide adenine dinucleotide + Diphosphate = ATP C10H12N5O13P3 + Deamino-NAD+ + Ammonium
- BiGG NADS1_1 (NAD synthase (nh3)): AMP C10H12N5O7P + Nicotinamide adenine dinucleotide + Diphosphate = ATP C10H12N5O13P3 + Deamino-NAD+ + Ammonium
- BiGG NADS1m: AMP C10H12N5O7P + H+ + Nicotinamide adenine dinucleotide + Diphosphate = ATP C10H12N5O13P3 + Deamino-NAD+ + Ammonium
- BiGG NADS1n (NAD synthase nh3 nuclear): AMP C10H12N5O7P + H+ + Nicotinamide adenine dinucleotide + Diphosphate = ATP C10H12N5O13P3 + Deamino-NAD+ + Ammonium
- KEGG R00189 (deamido-NAD+:ammonia ligase (AMP-forming)): ATP + Deamino-NAD+ + Ammonia <=> AMP + Diphosphate + NAD+
- MetaCyc NAD-SYNTH-NH3-RXN: ammonium + ATP + nicotinate adenine dinucleotide => H+ + AMP + diphosphate + NAD+
- Rhea 21188: deamido-NAD(+) + NH4(+) + ATP = AMP + diphosphate + NAD(+) + H(+)
- SABIO-RK 13688: ATP + NH4+ + Deamino-NAD+ = NAD+ + H+ + Diphosphate + AMP
- ModelSEED rxn00138 (deamido-NAD+:ammonia ligase (AMP-forming); Deamino-NAD+:ammonia ligase (AMP-forming); Glutamine-dependent NAD(+) synthetase; NAD synthase; NAD synthase (nh3); NAD synthase (nh4); NAD synthetase; NAD(+) synthetase; NAD+ synthase; NADsynthase-nh3; R00189; diphosphopyridine nucleotide synthetase; nicotinamide adenine dinucleotide synthetase): ATP + NH3 + Deamido-NAD = NAD + PPi + AMP + 2 H+
- ModelSEED rxn30039 (NAD synthase (nh3); Deamino-NAD+:ammonia ligase (AMP-forming); Glutamine-dependent NAD(+) synthetase; NAD synthase; NAD synthase (nh4); NAD synthetase; NAD(+) synthetase; NAD+ synthase; NADS1; NADsynthase-nh3; deamido-NAD+:ammonia ligase (AMP-forming); diphosphopyridine nucleotide synthetase; nicotinamide adenine dinucleotide synthetase): ATP + NH3 + Deamido-NAD = NAD + PPi + AMP + 2 H+
- ModelSEED rxn30193 (Glutamine-dependent NAD(+) synthetase; Deamino-NAD+:ammonia ligase (AMP-forming); NAD synthase; NAD synthase (nh3); NAD synthase (nh4); NAD synthetase; NAD(+) synthetase; NAD+ synthase; NADsynthase-nh3; QNS1_2; deamido-NAD+:ammonia ligase (AMP-forming); diphosphopyridine nucleotide synthetase; nicotinamide adenine dinucleotide synthetase): ATP + NH3 + Deamido-NAD = NAD + PPi + AMP + 2 H+
- ModelSEED rxn30412 (NAD synthase (nh3), nuclear; Deamino-NAD+:ammonia ligase (AMP-forming); Glutamine-dependent NAD(+) synthetase; NAD synthase; NAD synthase (nh3); NAD synthase (nh4); NAD synthetase; NAD(+) synthetase; NAD+ synthase; NADS1n; NADsynthase-nh3; deamido-NAD+:ammonia ligase (AMP-forming); diphosphopyridine nucleotide synthetase; nicotinamide adenine dinucleotide synthetase): ATP + NH3 + Deamido-NAD = NAD + PPi + AMP + 2 H+
- ModelSEED rxn32216 (NAD(+) synthetase; Deamino-NAD+:ammonia ligase (AMP-forming); Glutamine-dependent NAD(+) synthetase; NAD synthase; NAD synthase (nh3); NAD synthase (nh4); NAD synthetase; NAD+ synthase; NADsynthase-nh3; deamido-NAD+:ammonia ligase (AMP-forming); diphosphopyridine nucleotide synthetase; nicotinamide adenine dinucleotide synthetase; rxn470_p): ATP + NH3 + Deamido-NAD = NAD + PPi + AMP + 2 H+
